Organism: Homo sapiens
Source: CORUM
Purification: coimmunoprecipitation; pull down
Reference: PMID 12944407

Subunits (2):
- ARHGAP8 (Rho GTPase activating protein 8): Rho GTPase-activating protein 8
- BNIP2 (BCL2 interacting protein 2): BCL2/adenovirus E1B 19 kDa protein-interacting protein 2

Complex: BNIP2-ARHGAP8 complex
Functions: GTPase activator activity; positive regulation of GTPase activity
